Estradiol (part 19 of 36)
Homo sapiens, Comparative Toxicogenomics Database, MeSH D004958

- 3-hydroxyflavone inhibits the reaction [[IGF1 protein co-treated with Estradiol] results in increased phosphorylation of IRS1 protein] (PMID 17458902)
- 3-hydroxyflavone inhibits the reaction [[IGF1 protein co-treated with Estradiol] results in increased phosphorylation of MAPK1 protein] (PMID 17458902)
- 3-hydroxyflavone inhibits the reaction [[IGF1 protein co-treated with Estradiol] results in increased phosphorylation of MAPK3 protein] (PMID 17458902)
- Acetylcysteine inhibits the reaction [[IGF1 protein co-treated with Estradiol] results in increased expression of JUN protein] (PMID 17458902)
- Acetylcysteine inhibits the reaction [[IGF1 protein co-treated with Estradiol] results in increased phosphorylation of IRS1 protein] (PMID 17458902)
- Acetylcysteine inhibits the reaction [[IGF1 protein co-treated with Estradiol] results in increased phosphorylation of MAPK1 protein] (PMID 17458902)
- Acetylcysteine inhibits the reaction [[IGF1 protein co-treated with Estradiol] results in increased phosphorylation of MAPK3 protein] (PMID 17458902)
- baicalein inhibits the reaction [[IGF1 protein co-treated with Estradiol] results in increased expression of JUN protein] (PMID 17458902)
- Bucladesine promotes the reaction [IGF1 protein results in increased abundance of Estradiol] (PMID 22798350)
- Colforsin promotes the reaction [IGF1 protein results in increased abundance of Estradiol] (PMID 22798350)
- Curcumin inhibits the reaction [[IGF1 protein co-treated with Estradiol] results in increased expression of JUN protein] (PMID 17458902)
- [Estradiol co-treated with Progesterone] results in increased secretion of IGF1 protein (PMID 15809018)
- Estradiol inhibits the reaction [NCOR1 protein binds to IGF1 promoter] (PMID 17872375)
- Estradiol promotes the reaction [NCOA1 protein binds to IGF1 promoter] (PMID 17872375)
- Estradiol promotes the reaction [NCOA2 protein binds to IGF1 promoter] (PMID 17872375)
- Estradiol promotes the reaction [NCOA3 protein binds to IGF1 promoter] (PMID 17872375)
- Estradiol results in increased expression of and affects the localization of IGF1 protein (PMID 23094148)
- [IGF1 protein co-treated with Estradiol] results in increased expression of JUN protein (PMID 17458902)
- [IGF1 protein co-treated with Estradiol] results in increased phosphorylation of IRS1 protein (PMID 17458902)
- [IGF1 protein co-treated with Estradiol] results in increased phosphorylation of MAPK1 protein (PMID 17458902)
- [IGF1 protein co-treated with Estradiol] results in increased phosphorylation of MAPK3 protein (PMID 17458902)
- IGF1 protein results in increased abundance of Estradiol (PMID 19081562, 22798350, 23315983)
- Mifepristone inhibits the reaction [[Estradiol co-treated with Progesterone] results in increased secretion of IGF1 protein] (PMID 15809018)
- NAMPT protein promotes the reaction [IGF1 protein results in increased abundance of Estradiol] (PMID 23315983)
- pyrazolanthrone inhibits the reaction [[IGF1 protein co-treated with Estradiol] results in increased phosphorylation of MAPK1 protein] (PMID 17458902)
- pyrazolanthrone inhibits the reaction [[IGF1 protein co-treated with Estradiol] results in increased phosphorylation of MAPK3 protein] (PMID 17458902)
- Quercetin inhibits the reaction [[IGF1 protein co-treated with Estradiol] results in increased expression of JUN protein] (PMID 17458902)
- Tamoxifen inhibits the reaction [[Estradiol co-treated with Progesterone] results in increased secretion of IGF1 protein] (PMID 15809018)
- Tamoxifen inhibits the reaction [Estradiol results in increased secretion of IGF1 protein] (PMID 15809018)
- [Tetrachlorodibenzodioxin co-treated with Estradiol] inhibits the reaction [IGF1 protein results in increased uptake of Thymidine] (PMID 1332906)
- [Estradiol co-treated with bisphenol A] results in increased expression of IGF1R mRNA (PMID 29783106)
- [Estradiol co-treated with IGF1R mutant form] results in increased expression of MAP3K1 mRNA (PMID 23094148)
- [Estradiol co-treated with IGF1R mutant form] results in increased expression of MAP4K1 mRNA (PMID 23094148)
- [Estradiol co-treated with TGFB1 protein] results in increased expression of IGF1R mRNA (PMID 30165855)
- Estradiol promotes the reaction [SHC1 protein binds to IGF1R protein] (PMID 16024245)
- Fulvestrant inhibits the reaction [Estradiol results in increased expression of IGF1R mRNA] (PMID 23810794)
- Fulvestrant inhibits the reaction [[Hexachlorobenzene co-treated with Estradiol] results in increased expression of IGF1R protein] (PMID 19879930)
- Genistein inhibits the reaction [Estradiol results in increased expression of IGF1R mRNA] (PMID 23933164)
- [Hexachlorobenzene co-treated with Estradiol] results in increased expression of IGF1R protein (PMID 19879930)
- IGF1R mutant form inhibits the reaction [Estradiol results in decreased expression of MAPK9 mRNA] (PMID 23094148)
- IGF1R mutant form inhibits the reaction [Estradiol results in decreased expression of NFATC4 mRNA] (PMID 23094148)
- IGF1R mutant form inhibits the reaction [Estradiol results in decreased expression of PAK1 mRNA] (PMID 23094148)
- IGF1R mutant form inhibits the reaction [Estradiol results in increased expression of MAP2K1 mRNA] (PMID 23094148)
- IGF1R mutant form inhibits the reaction [Estradiol results in increased expression of MAP2K2 mRNA] (PMID 23094148)
- IGF1R mutant form inhibits the reaction [Estradiol results in increased expression of MAP2K4 mRNA] (PMID 23094148)
- IGF1R mutant form inhibits the reaction [Estradiol results in increased expression of MAPK11 mRNA] (PMID 23094148)
- IGF1R mutant form inhibits the reaction [Estradiol results in increased expression of MAPK13 mRNA] (PMID 23094148)
- IGF1R mutant form inhibits the reaction [Estradiol results in increased expression of MEF2C mRNA] (PMID 23094148)
- IGF1R mutant form inhibits the reaction [Estradiol results in increased expression of NRAS mRNA] (PMID 23094148)
- IGF1R mutant form inhibits the reaction [Estradiol results in increased expression of RAC1 mRNA] (PMID 23094148)
- IGF1R mutant form promotes the reaction [Estradiol results in increased expression of MAP3K4 mRNA] (PMID 23094148)
- IGF1R mutant form promotes the reaction [Estradiol results in increased expression of MAX mRNA] (PMID 23094148)
- IGF1R mutant form promotes the reaction [Estradiol results in increased expression of MYC mRNA] (PMID 23094148)
- Resveratrol inhibits the reaction [Estradiol results in increased expression of IGF1R mRNA] (PMID 18586690, 23810794)
- [Estradiol co-treated with Tetrachlorodibenzodioxin] results in decreased expression of IGF2 mRNA (PMID 19619570)
- [Estradiol co-treated with TGFB1 protein] results in increased expression of IGF2 mRNA (PMID 30165855)
- Estradiol promotes the reaction [Resveratrol results in decreased secretion of IGF2 protein] (PMID 16037384)
- IGF2 protein results in increased chemical synthesis of Estradiol (PMID 24055520)
- Resveratrol inhibits the reaction [Estradiol results in increased secretion of IGF2 protein] (PMID 16037384)
- Tamoxifen inhibits the reaction [Estradiol results in increased secretion of IGF2 protein] (PMID 16037384)
- [Estradiol co-treated with TGFB1 protein] results in increased expression of IGF2BP1 mRNA (PMID 30165855)
- Azacitidine inhibits the reaction [[Estradiol co-treated with Bucladesine co-treated with Medroxyprogesterone Acetate] results in increased expression of IGFBP1 mRNA] (PMID 20823114)
- Azacitidine promotes the reaction [[Estradiol co-treated with Bucladesine co-treated with Medroxyprogesterone Acetate] results in increased expression of IGFBP1 protein] (PMID 20823114)
- [Cyclic AMP co-treated with Estradiol co-treated with Progesterone] results in increased expression of IGFBP1 mRNA (PMID 32446389)
- [Estradiol co-treated with Bucladesine co-treated with Medroxyprogesterone Acetate] results in increased expression of IGFBP1 mRNA (PMID 20823114)
- [Estradiol co-treated with Bucladesine co-treated with Medroxyprogesterone Acetate] results in increased expression of IGFBP1 protein (PMID 20823114)
- [Estradiol co-treated with Medroxyprogesterone Acetate] results in increased expression of IGFBP1 (PMID 12093828)
- [Estradiol co-treated with Medroxyprogesterone Acetate] results in increased expression of IGFBP1 mRNA (PMID 11756571)
- [Estradiol co-treated with Progesterone] results in increased expression of IGFBP1 mRNA (PMID 20085912)
- [Estradiol co-treated with Progesterone] results in increased secretion of IGFBP1 protein (PMID 20085912)
- [Estradiol deficiency co-treated with Medroxyprogesterone Acetate deficiency] results in decreased expression of IGFBP1 mRNA (PMID 11756571)
- [Estradiol deficiency co-treated with Medroxyprogesterone Acetate deficiency] results in increased expression of IGFBP1 mRNA (PMID 11756571)
- Estradiol promotes the reaction [Medroxyprogesterone Acetate results in increased expression of IGFBP1 mRNA] (PMID 11756571)
- Fulvestrant inhibits the reaction [Estradiol results in decreased expression of IGFBP1 mRNA] (PMID 31646340)
- [Medroxyprogesterone Acetate co-treated with Estradiol co-treated with Colforsin] results in increased expression of IGFBP1 mRNA (PMID 31154070)
- [Progesterone co-treated with Estradiol] results in increased expression of IGFBP1 mRNA (PMID 17404688)
- Progesterone inhibits the reaction [Estradiol results in increased expression of IGFBP1 protein] (PMID 17484513)
- [Estradiol co-treated with Progesterone] results in increased secretion of IGFBP2 protein (PMID 15809018)
- [Estradiol co-treated with Tetrachlorodibenzodioxin] results in increased expression of IGFBP2 mRNA (PMID 19619570)
- [Estradiol co-treated with TGFB1 protein] results in decreased expression of IGFBP2 mRNA (PMID 30165855)
- [Estradiol co-treated with Bucladesine co-treated with Medroxyprogesterone Acetate] results in increased expression of IGFBP3 mRNA (PMID 20823114)
- [Estradiol co-treated with Progesterone] results in decreased expression of IGFBP3 mRNA (PMID 20660070)
- [Estradiol co-treated with Progesterone] results in decreased secretion of IGFBP3 protein (PMID 15809018)
- [Estradiol co-treated with Tetrachlorodibenzodioxin] results in increased expression of IGFBP3 mRNA (PMID 19619570)
- [Estradiol co-treated with TGFB1 protein] results in increased expression of IGFBP3 mRNA (PMID 30165855)
- [Progesterone co-treated with Estradiol] results in decreased expression of IGFBP3 mRNA (PMID 17404688)
- [Cycloheximide co-treated with Estradiol] results in increased expression of IGFBP4 mRNA (PMID 15072547)
- [Estradiol co-treated with Bucladesine co-treated with Medroxyprogesterone Acetate] results in increased expression of IGFBP4 mRNA (PMID 20823114)
- [Estradiol co-treated with Progesterone] results in decreased expression of IGFBP4 mRNA (PMID 20660070)
- [Estradiol co-treated with TGFB1 protein] results in increased expression of IGFBP4 mRNA (PMID 30165855)
- Fulvestrant inhibits the reaction [Estradiol results in increased expression of IGFBP4 mRNA] (PMID 31646340)
- [Estradiol co-treated with Progesterone] results in decreased expression of IGFBP5 mRNA (PMID 20660070)
- [Estradiol co-treated with Tetrachlorodibenzodioxin] results in increased expression of IGFBP5 mRNA (PMID 19619570)
- Estradiol inhibits the reaction [Fulvestrant results in increased expression of IGFBP5 mRNA] (PMID 31646340)
- [Estradiol co-treated with Tetrachlorodibenzodioxin] results in decreased expression of IGFBP6 mRNA (PMID 19619570)
- [Tetrachlorodibenzodioxin co-treated with Estradiol] results in increased expression of IGFBP6 mRNA (PMID 17978469)
- [Tetrachlorodibenzodioxin co-treated with Estradiol] results in increased expression of IGFBP6 protein (PMID 17978469)
- [Estradiol co-treated with TGFB1 protein] results in increased expression of IGFL2 mRNA (PMID 30165855)
- [Estradiol co-treated with Progesterone] results in decreased expression of IGKC mRNA (PMID 20660070)
- [Progesterone co-treated with Estradiol] results in decreased expression of IGLJ3 mRNA (PMID 17404688)
- [Estradiol co-treated with Tetrachlorodibenzodioxin] results in decreased expression of IGSF1 mRNA (PMID 19619570)
- [Estradiol co-treated with Tetrachlorodibenzodioxin] results in increased expression of IGSF3 mRNA (PMID 19619570)
- [Estradiol co-treated with Progesterone] results in decreased expression of IHH mRNA (PMID 20660070)
- [Estradiol co-treated with TGFB1 protein] results in increased expression of IKBIP mRNA (PMID 30165855)
- Estradiol inhibits the reaction [Tetradecanoylphorbol Acetate results in increased phosphorylation of IKBKB protein] (PMID 26220752)
- [Estradiol co-treated with TGFB1 protein] results in decreased expression of IKZF2 mRNA (PMID 30165855)
- Estradiol promotes the reaction [Vaccines, Virus-Like Particle results in increased expression of IL10 protein] (PMID 20130130)
- [Progesterone co-treated with Estradiol] promotes the reaction [Vaccines, Virus-Like Particle results in increased expression of IL10 protein] (PMID 20130130)
- [Estradiol co-treated with Progesterone] results in decreased secretion of IL11 protein (PMID 20074812)
- [Estradiol co-treated with TGFB1 protein] results in increased expression of IL11 mRNA (PMID 30165855)
- IL11 protein promotes the reaction [[Estradiol co-treated with Progesterone] results in increased secretion of PRL protein] (PMID 20074812)
- IL11 protein promotes the reaction [INHBA protein promotes the reaction [[Estradiol co-treated with Progesterone] results in increased secretion of PRL protein]] (PMID 20074812)
- INHBA protein promotes the reaction [IL11 protein promotes the reaction [[Estradiol co-treated with Progesterone] results in increased secretion of PRL protein]] (PMID 20074812)
- Estradiol inhibits the reaction [Vaccines, Virus-Like Particle results in increased expression of [IL12A protein binds to IL12B protein]] (PMID 20130130)
- Estradiol results in increased expression of [IL12A protein binds to IL12B protein] (PMID 20130130)
- [Progesterone co-treated with Estradiol] inhibits the reaction [Vaccines, Virus-Like Particle results in increased expression of [IL12A protein binds to IL12B protein]] (PMID 20130130)
- [Estradiol co-treated with Bucladesine co-treated with Medroxyprogesterone Acetate] results in increased expression of IL12B mRNA (PMID 20823114)
- [Estradiol co-treated with Norethindrone Acetate] results in increased expression of IL13RA1 mRNA (PMID 22217510)
- 4-(2-aminoethyl)benzenesulfonylfluoride inhibits the reaction [[Estradiol co-treated with Progesterone] results in decreased expression of IL13RA2 mRNA] (PMID 20660070)
- [Estradiol co-treated with Progesterone] results in decreased expression of IL13RA2 mRNA (PMID 20660070)
- N-(2(R)-2-(hydroxamidocarbonylmethyl)-4-methylpentanoyl)-L-tryptophan methylamide inhibits the reaction [[Estradiol co-treated with Progesterone] results in decreased expression of IL13RA2 mRNA] (PMID 20660070)
- U 0126 promotes the reaction [[Estradiol co-treated with Progesterone] results in decreased expression of IL13RA2 mRNA] (PMID 20660070)
- [Estradiol co-treated with Progesterone] results in increased expression of IL15 mRNA (PMID 20660070)
- [Progesterone co-treated with Estradiol] results in increased expression of IL15 mRNA (PMID 18692832)
- [Progesterone co-treated with Estradiol] results in increased expression of IL15RA mRNA (PMID 18692832)
- [Estradiol co-treated with Progesterone] results in decreased expression of IL17RB mRNA (PMID 20660070)
- [Estradiol co-treated with Progesterone] results in decreased expression of IL17RD mRNA (PMID 20660070)
- [Estradiol co-treated with TGFB1 protein] results in decreased expression of IL17RE mRNA (PMID 30165855)
- [Estradiol co-treated with Norethindrone Acetate] results in increased expression of IL18R1 mRNA (PMID 22217510)
- [Estradiol co-treated with Norethindrone Acetate] results in increased expression of IL18RAP mRNA (PMID 22217510)
- [Estradiol co-treated with TGFB1 protein] results in increased expression of IL1A mRNA (PMID 30165855)
- bisphenol A inhibits the reaction [Estradiol inhibits the reaction [IL1B protein results in increased expression of MMP1 protein]] (PMID 20600708)
- bisphenol A inhibits the reaction [Estradiol inhibits the reaction [IL1B protein results in increased phosphorylation of RELA protein]] (PMID 20600708)
- [Estradiol co-treated with IL1B protein] results in increased expression of INHBA mRNA (PMID 17636213)
- [Estradiol co-treated with IL1B protein] results in increased secretion of [INHBA protein binds to INHBA protein] (PMID 17636213)
- [Estradiol co-treated with TGFB1 protein] results in decreased expression of IL1B mRNA (PMID 30165855)
- Estradiol inhibits the reaction [IL1B protein results in increased abundance of Nitric Oxide] (PMID 20600708)
- Estradiol inhibits the reaction [IL1B protein results in increased expression of MMP1 protein] (PMID 20600708)
- Estradiol inhibits the reaction [IL1B protein results in increased expression of MMP1 protein modified form] (PMID 22219637)
- Estradiol inhibits the reaction [IL1B protein results in increased expression of MMP2 protein modified form] (PMID 22219637)
- Estradiol inhibits the reaction [IL1B protein results in increased expression of MMP3 protein modified form] (PMID 22219637)
- Estradiol inhibits the reaction [IL1B protein results in increased expression of MMP9 protein modified form] (PMID 22219637)
- Estradiol inhibits the reaction [IL1B protein results in increased phosphorylation of and results in increased degradation of NFKBIA protein] (PMID 20600708)
- Estradiol inhibits the reaction [IL1B protein results in increased phosphorylation of NFKBIA protein] (PMID 22219637)
- Estradiol inhibits the reaction [IL1B protein results in increased phosphorylation of RELA protein] (PMID 20600708)
- Estradiol inhibits the reaction [IL1B protein results in increased secretion of IL6 protein] (PMID 17266178)
- Estradiol promotes the reaction [Poly I-C results in increased expression of IL1B protein] (PMID 30017638)
- Fulvestrant inhibits the reaction [Estradiol inhibits the reaction [IL1B protein results in increased expression of MMP1 protein]] (PMID 20600708)
- [IL6 protein co-treated with IL1B protein co-treated with TNF protein] affects the susceptibility to [Testosterone co-treated with Estradiol co-treated with Progesterone] (PMID 20621171)
- [[IL6 protein co-treated with IL1B protein co-treated with TNF protein] affects the susceptibility to [Testosterone co-treated with Estradiol co-treated with Progesterone]] which affects the abundance of Lipids (PMID 20621171)
- [[IL6 protein co-treated with IL1B protein co-treated with TNF protein] affects the susceptibility to [Testosterone co-treated with Estradiol co-treated with Progesterone]] which affects the abundance of Reactive Oxygen Species (PMID 20621171)
- [Testosterone co-treated with Estradiol co-treated with Progesterone] affects the susceptibility to [IL6 protein co-treated with IL1B protein co-treated with TNF protein] (PMID 20621171)
- [[Testosterone co-treated with Estradiol co-treated with Progesterone] affects the susceptibility to [IL6 protein co-treated with IL1B protein co-treated with TNF protein]] which affects the abundance of Lipids (PMID 20621171)
- [[Testosterone co-treated with Estradiol co-treated with Progesterone] affects the susceptibility to [IL6 protein co-treated with IL1B protein co-treated with TNF protein]] which affects the abundance of Reactive Oxygen Species (PMID 20621171)
- [Estradiol co-treated with Tetrachlorodibenzodioxin] results in increased expression of IL1R1 mRNA (PMID 19619570)
- [Estradiol co-treated with TGFB1 protein] results in increased expression of IL1R1 mRNA (PMID 30165855)
- Raloxifene Hydrochloride inhibits the reaction [Estradiol results in decreased expression of IL1R1 mRNA] (PMID 21185374)
- [Estradiol co-treated with Norethindrone Acetate] results in increased expression of IL1R2 mRNA (PMID 22217510)
- [Progesterone co-treated with Estradiol] results in increased expression of IL1RL1 mRNA (PMID 17404688, 18692832)
- [Estradiol co-treated with Tetrachlorodibenzodioxin] results in decreased expression of IL1RN mRNA (PMID 19619570)
- [Estradiol co-treated with TGFB1 protein] results in decreased expression of IL1RN mRNA (PMID 30165855)
- Tamoxifen inhibits the reaction [Estradiol results in increased expression of IL20 mRNA] (PMID 24758408)
- [Estradiol co-treated with Progesterone] results in increased expression of IL20RA mRNA (PMID 20660070)
- [Progesterone co-treated with Estradiol] results in increased expression of IL20RA mRNA (PMID 17404688)
- [Estradiol co-treated with TGFB1 protein] results in decreased expression of IL20RB mRNA (PMID 30165855)
- [Estradiol co-treated with Bucladesine co-treated with Medroxyprogesterone Acetate] results in decreased expression of IL23A mRNA (PMID 20823114)
- [Estradiol co-treated with Tetrachlorodibenzodioxin] results in decreased expression of IL24 mRNA (PMID 19619570)
- [Estradiol co-treated with TGFB1 protein] results in increased expression of IL24 mRNA (PMID 30165855)
- [Progesterone co-treated with Estradiol] results in decreased expression of IL24 mRNA (PMID 17404688)
- [Estradiol co-treated with Tetrachlorodibenzodioxin] results in decreased expression of IL27RA mRNA (PMID 19619570)
- [Progesterone co-treated with Estradiol] results in decreased expression of IL2RB mRNA (PMID 17404688)
- [Estradiol co-treated with TGFB1 protein] results in increased expression of IL31RA mRNA (PMID 30165855)
- [Estradiol co-treated with TGFB1 protein] results in increased expression of IL32 mRNA (PMID 30165855)
- [Estradiol co-treated with Progesterone] results in decreased expression of IL33 mRNA (PMID 20660070)
- Estradiol promotes the reaction [Poly I-C results in increased expression of IL33 protein] (PMID 30017638)
- [Progesterone co-treated with Estradiol] results in decreased expression of IL33 mRNA (PMID 17404688)
- [Estradiol co-treated with TGFB1 protein] results in decreased expression of IL36RN mRNA (PMID 30165855)
- Estradiol promotes the reaction [Poly I-C results in increased expression of IL4 protein] (PMID 30017638)
- [Estradiol co-treated with Norethindrone Acetate] results in increased expression of IL4R mRNA (PMID 22217510)
- [Estradiol co-treated with Progesterone] results in decreased expression of IL4R mRNA (PMID 20660070)
- chromic chloride promotes the reaction [Estradiol inhibits the reaction [Glucose results in increased secretion of IL6 protein]] (PMID 15528032)
- Estradiol affects the reaction [TNF protein promotes the reaction [KAT2B protein binds to IL6 promoter]] (PMID 24771768)
- Estradiol inhibits the reaction [Glucose results in increased secretion of IL6 protein] (PMID 15528032)
- Estradiol inhibits the reaction [Lipopolysaccharides results in increased secretion of IL6 protein] (PMID 17532054)
- Estradiol inhibits the reaction [TNF protein inhibits the reaction [NCOA3 protein binds to IL6 promoter]] (PMID 24771768)
- Estradiol inhibits the reaction [TNF protein inhibits the reaction [RCOR1 protein binds to IL6 promoter]] (PMID 24771768)
- Estradiol inhibits the reaction [TNF protein promotes the reaction [RELA protein modified form binds to IL6 promoter]] (PMID 24771768)
- Estradiol inhibits the reaction [TNF protein promotes the reaction [SIRT1 protein binds to IL6 promoter]] (PMID 24771768)
- Estradiol inhibits the reaction [TNF protein promotes the reaction [SIRT2 protein binds to IL6 promoter]] (PMID 24771768)
- Estradiol inhibits the reaction [TNF protein results in increased expression of IL6 mRNA] (PMID 24771768)
- Estradiol inhibits the reaction [TNF protein results in increased secretion of IL6 protein] (PMID 24771768)
- Estradiol promotes the reaction [TNF protein promotes the reaction [NCOA2 protein binds to IL6 promoter]] (PMID 24771768)
- Estradiol promotes the reaction [TNF protein promotes the reaction [NMNAT1 protein binds to IL6 promoter]] (PMID 24771768)
- Fulvestrant inhibits the reaction [Estradiol inhibits the reaction [TNF protein results in increased secretion of IL6 protein]] (PMID 24771768)
- [Lipopolysaccharides co-treated with Estradiol] results in increased secretion of IL6 protein (PMID 32328699)
- NCOA2 mutant form inhibits the reaction [Estradiol inhibits the reaction [TNF protein results in increased expression of IL6 mRNA]] (PMID 24771768)
- NCOA3 mutant form inhibits the reaction [Estradiol inhibits the reaction [TNF protein results in increased expression of IL6 mRNA]] (PMID 24771768)
- NMNAT1 mutant form inhibits the reaction [Estradiol inhibits the reaction [TNF protein results in increased expression of IL6 mRNA]] (PMID 24771768)
- RCOR1 mutant form inhibits the reaction [Estradiol inhibits the reaction [TNF protein results in increased expression of IL6 mRNA]] (PMID 24771768)
- Tamoxifen inhibits the reaction [Estradiol results in increased expression of IL6 mRNA] (PMID 19401270)
- Tamoxifen inhibits the reaction [Estradiol results in increased expression of IL6 protein] (PMID 19401270)
- [Estradiol co-treated with TGFB1 protein] results in decreased expression of IL6R mRNA (PMID 30165855)
- [Progesterone co-treated with Estradiol] results in increased expression of IL6ST mRNA (PMID 17404688)
- [Estradiol co-treated with TGFB1 protein] results in increased expression of IL7R mRNA (PMID 30165855)
- [Estradiol co-treated with TGFB1 protein] results in decreased expression of ILDR1 mRNA (PMID 30165855)
- [Estradiol co-treated with TGFB1 protein] results in decreased expression of IMPA2 mRNA (PMID 30165855)
- [Estradiol co-treated with TGFB1 protein] results in decreased expression of IMPDH2 mRNA (PMID 30165855)
- [Estradiol co-treated with Tetrachlorodibenzodioxin] results in decreased expression of INAVA mRNA (PMID 19619570)
- [Estradiol co-treated with TGFB1 protein] results in increased expression of INAVA mRNA (PMID 30165855)
- 4-(2-aminoethyl)benzenesulfonylfluoride inhibits the reaction [[Estradiol co-treated with Progesterone] results in decreased expression of INHBA mRNA] (PMID 20660070)
- [Estradiol co-treated with Progesterone] results in decreased expression of INHBA mRNA (PMID 20660070)
- [Estradiol co-treated with TGFB1 protein] results in increased expression of INHBA mRNA (PMID 30165855)
- INHBA protein promotes the reaction [[Estradiol co-treated with Progesterone] results in increased secretion of PRL protein] (PMID 20074812)
- N-(2(R)-2-(hydroxamidocarbonylmethyl)-4-methylpentanoyl)-L-tryptophan methylamide inhibits the reaction [[Estradiol co-treated with Progesterone] results in decreased expression of INHBA mRNA] (PMID 20660070)
- pepstatin inhibits the reaction [[Estradiol co-treated with Progesterone] results in decreased expression of INHBA mRNA] (PMID 20660070)
- [Estradiol co-treated with TGFB1 protein] results in decreased expression of INHBB mRNA (PMID 30165855)
- [Estradiol co-treated with Tetrachlorodibenzodioxin] results in decreased expression of INHBE mRNA (PMID 19619570)
- [Estradiol co-treated with TGFB1 protein] results in increased expression of INPP4B mRNA (PMID 30165855)
- Progesterone inhibits the reaction [Estradiol results in increased expression of INPP4B mRNA] (PMID 21795739)
- [Estradiol co-treated with TGFB1 protein] results in decreased expression of INPP5D mRNA (PMID 30165855)
- Estradiol promotes the reaction [INS protein results in decreased oxidation of Palmitates] (PMID 21632903)
- Estradiol promotes the reaction [INS protein results in increased chemical synthesis of Glycogen] (PMID 21632903)
- Testosterone inhibits the reaction [Estradiol results in decreased expression of INSL3 mRNA] (PMID 19428929)
- [Estradiol co-treated with Bucladesine co-treated with Medroxyprogesterone Acetate] results in increased expression of INTS7 mRNA (PMID 20823114)
- [Estradiol co-treated with TGFB1 protein] results in decreased expression of IP6K3 mRNA (PMID 30165855)
- [Estradiol co-treated with TGFB1 protein] results in decreased expression of IPCEF1 mRNA (PMID 30165855)
- [Estradiol co-treated with TGFB1 protein] results in decreased expression of IRAG2 mRNA (PMID 30165855)
- [Estradiol co-treated with TGFB1 protein] results in decreased expression of IRAK1BP1 mRNA (PMID 30165855)
- [Estradiol co-treated with TGFB1 protein] results in increased expression of IRAK2 mRNA (PMID 30165855)
- [Estradiol co-treated with Norethindrone Acetate] results in increased expression of IRAK3 mRNA (PMID 22217510)
- [Estradiol co-treated with TGFB1 protein] results in decreased expression of IRF1 mRNA (PMID 30165855)
- [Estradiol co-treated with TGFB1 protein] results in decreased expression of IRF2BPL mRNA (PMID 30165855)
- [Estradiol co-treated with TGFB1 protein] results in decreased expression of IRF5 mRNA (PMID 30165855)
- [Estradiol co-treated with Tetrachlorodibenzodioxin] results in decreased expression of IRF7 mRNA (PMID 19619570)
- [Estradiol co-treated with TGFB1 protein] results in decreased expression of IRF7 mRNA (PMID 30165855)
- [Estradiol co-treated with Bucladesine co-treated with Medroxyprogesterone Acetate] results in increased expression of IRF9 mRNA (PMID 20823114)
- [Cycloheximide co-treated with Estradiol] results in increased expression of IRS1 mRNA (PMID 15072547)
- [Estradiol co-treated with Tetrachlorodibenzodioxin] results in decreased expression of IRS1 mRNA (PMID 15688983)
- Fulvestrant inhibits the reaction [Estradiol results in increased expression of IRS1 mRNA] (PMID 31646340)
- Fulvestrant inhibits the reaction [[Hexachlorobenzene co-treated with Estradiol] results in increased phosphorylation of IRS1 protein] (PMID 19879930)
